Relations of Homo sapiens DCK in Recon X, through Pathway Commons
These relations were computed from reaction records, so a cited paper may support only one of the underlying steps.

DCK catalyses a step that follows the step catalysed by CMPK1 [PMID 9342341, 10387103, 10462544, 11912132, 12535661]; DHFR [PMID 170276, 6189823, 6285247, 6753936, 6815419, 8155713 and 4 more]; NME1 [PMID 1406603, 9342341, 9924799, 10387103, 12535661]; NME2 [PMID 1406603, 9342341, 9924799, 10387103, 12535661]; RRM2B [PMID 6997299, 8483833, 9342341, 10387103, 12535661].
DCK catalyses a step that precedes the step catalysed by CMPK1 [PMID 1406603, 9342341, 10387103, 10462544, 11912132, 12535661]; MECR [PMID 170276, 216417, 2537226, 6189823, 6252205, 6285247 and 3 more]; NME1 [PMID 1406603, 9342341, 9924799, 10387103, 12535661]; NME2 [PMID 1406603, 9342341, 9924799, 10387103, 12535661]; PECR [PMID 170276, 216417, 2537226, 6189823, 6252205, 6285247 and 3 more]; RRM2B [PMID 6997299, 8483833, 9342341, 10387103, 12535661].
DCK controls consumption of 2'-deoxycytidine [PMID 1406603, 1996353, 2539852, 2542307, 2548513, 2844225 and 6 more]; 2'-deoxycytosine 5'-monophosphate(2-) [PMID 9342341, 10387103, 12535661]; D-glyceraldehyde [PMID 170276, 6189823, 6285247, 8155713, 12705826]; UDP(3-) [PMID 9342341, 10387103, 12535661]; UTP(4-) [PMID 9342341, 10387103, 12535661].
DCK controls production of 2'-deoxycytidine [PMID 9342341, 10387103, 12535661]; 2'-deoxycytosine 5'-monophosphate(2-) [PMID 1406603, 1996353, 2539852, 2542307, 2548513, 2844225 and 6 more]; D-glycerate [PMID 170276, 6189823, 6285247, 8155713, 12705826]; UDP(3-) [PMID 9342341, 10387103, 12535661]; UTP(4-) [PMID 9342341, 10387103, 12535661].